Pathway figure: Low-Salt Diet Regulates the Metabolic and Signal Transduction Genomic Fabrics, and Remodels the Cardiac Normal and Chronic Pathological Pathways
Paper: Low-Salt Diet Regulates the Metabolic and Signal Transduction Genomic Fabrics, and Remodels the Cardiac Normal and Chronic Pathological Pathways. Dumitru A. Iacobas, et al. Curr Issues Mol Biol. 2024 Mar;46(3). PMC10969083, F5
Candidate Homo sapiens genes, from OCR of the figure and alias matching: LAMA2, SLC8A2, SLC8A3, ADRB1, GNAS, ADCY4, ACTB, DMD, DES, PRKACA, ATP2A1, ATP2A2, PRKACB, PLN, ATP2A3, RYR2, MYH7, MYH6, MYB, TTN, TNNI3, EMD, LMNA, TPM1, TNNT2, CACNA2D1, CACNB3, CACNA2D3, CACNB2, CACNB4, CACNG2, CACNG8, TPM2, TNF, TPM3, TGFBI, AGT, TGFB2, TGFB3, MYBPC3

Caption: Regulated genes within the dilated cardiomyopathy KEGG-constructed pathway
